ATP:D-fructose-phosphate 6-phosphotransferase
KEGG reaction R13203

## Equation
ATP + D-Fructose 1-phosphate <=> ADP + D-Fructose 1,6-bisphosphate

## Compounds
- ATP (C00002, C10H16N5O13P3)
- ADP (C00008, C10H15N5O10P2)
- D-Fructose 1,6-bisphosphate (C00354, C6H14O12P2)
- D-Fructose 1-phosphate (C01094, C6H13O9P)

## Pathways
- Fructose and mannose metabolism (map00051)
- Metabolic pathways (map01100)

## Enzymes
- 1-phosphofructokinase (EC 2.7.1.56)

## Orthologs
- 1-phosphofructokinase (fruK, K00882): E. coli fruK
